# sulprostone
Type: synthetic organic

Targets:
1. EP1 receptor [Ptger1] (agonist, full agonist; pKi 7.7; mouse; PMID 9313928)
2. EP1 receptor [Ptger1] (agonist, full agonist; pKi 7.0; rat; PMID 9537820)
3. EP1 receptor [PTGER1] (agonist, full agonist; pKi 6.9-7.0; human; PMID 10634944, 11999132)
4. EP3 receptor [PTGER3] (agonist, full agonist, selective; pKi 9.5; human; EP3-III isoform; PMID 10634944)
5. EP3 receptor [Ptger3] (agonist, full agonist; pKi 9.2; rat; PMID 9537820)
6. EP3 receptor [PTGER3] (agonist, full agonist; pEC50 8.8; human; PMID 9694973)
7. EP3 receptor [Ptger3] (agonist, full agonist; pKi 9.2; mouse; PMID 9313928)
8. EP3 receptor [Ptger3] (agonist, full agonist; pEC50 9.4; rat; PMID 9537820)
9. FP receptor [PTGFR] (agonist, full agonist; pKi 6.7; human; PMID 10634944)